MNXR142875: Kinetensin 1-8 exchange

Reaction: kinetensin-(1-8) (MNXM1094932) [side 1] = kinetensin-(1-8) (MNXM1094932) [side 2]
Mass and charge balanced. Transport between compartments.
Compounds:
- kinetensin-(1-8) (MNXM1094932; chebi:147365), C50H76N16O10, charge 2, SMILES CC[C@H](C)[C@H]([NH3+])C(=O)N[C@@H](C)C(=O)N[C@@H](CCCNC(N)=[NH2+])C(=O)N[C@@H](CCCNC(N)=[NH2+])C(=O)N[C@@H](CC1=CN=CN1)C(=O)N1CCC[C@H]1C(=O)N[C@@H](CC1=CC=C(O)C=C1)C(=O)N[C@@H](CC1=CC=CC=C1)C(=O)[O-]

The same reaction in each source database:
- BiGG EX_CE5789_e (Kinetensin 1-8 exchange): Kinetensin 1-8 [model boundary] = Kinetensin 1-8 [extracellular]
